Reaction: D-Allose 6-phosphate (MNXM729665) = D-Allulose 6-phosphate (MNXM736394)
Mass and charge balanced.
Compounds:
- D-Allose 6-phosphate (MNXM729665; keggC:C02962), C6H13O9P, charge 0, SMILES O=P(O)(O)OC[C@H]1OC(O)[C@H](O)[C@H](O)[C@@H]1O
- D-Allulose 6-phosphate (MNXM736394; chebi:81499), C6H13O9P, charge 0, SMILES O=P(O)(O)OC[C@H]1OC(O)(CO)[C@H](O)[C@@H]1O

The same reaction in each source database:
- KEGG: D-Allose 6-phosphate <=> D-Allulose 6-phosphate

Names: D-allose-6-phosphate aldose-ketose-isomerase; ribose-5-phosphate isomerase
EC numbers: 5.3.1.6 (ribose-5-phosphate isomerase)
Source identifiers: KEGG R09030
MetaNetX MNXR151351
